Trpa1 (MGI:MGI:3522699)
GO-CAM causal activity model. Organism: Mus musculus.

Annotated activities:
- Trpa1 has calcium channel activity [direct assay: PMID 12654248]
- Trpa1 has channel activity [direct assay: PMID 15483558]
- Trpa1 acts causally upstream of or within calcium ion transport [mutant phenotype: PMID 18398506]
- Trpa1 acts causally upstream of or within response to xenobiotic stimulus [direct assay: PMID 18272293]
- Trpa1 acts causally upstream of or within detection of chemical stimulus involved in sensory perception of pain [mutant phenotype: PMID 16564016]
- Trpa1 acts causally upstream of or within response to pain [mutant phenotype: PMID 16630838]
- Trpa1 acts causally upstream of or within response to cold [mutant phenotype: PMID 16630838]
- Trpa1 acts causally upstream of or within response to hydrogen peroxide [mutant phenotype: PMID 18398506]
- Trpa1 acts causally upstream of or within detection of mechanical stimulus involved in sensory perception of pain [mutant phenotype: PMID 16630838]
- Trpa1 acts causally upstream of or within thermoception [direct assay: PMID 12654248]
- Trpa1 has monoatomic ion channel activity [mutant phenotype: PMID 15483558]
Other statements:
- Trpa1 (located in membrane) [sequence similarity: PMID 12654248]
- Trpa1 (located in stereocilium bundle (part of inner ear; part of sensory hair cell)) [direct assay: PMID 15843607]
- Trpa1 (located in stereocilium bundle) [direct assay: PMID 15483558]